Bcl-2 Modulation in p53 Signaling Pathway by Flavonoids: A Potential Strategy towards the Treatment of Cancer
Bcl-2 Modulation in p53 Signaling Pathway by Flavonoids: A Potential Strategy towards the Treatment of Cancer. Noor Rahman, et al. Int J Mol Sci. 2021 Nov;22(21):11315. PMC8582810, F7

Targeting Bcl-2 in the p53 pathway by different flavonoids. It shows details of various events including up and downregulation, or expression that leads to apoptosis.

Possible Homo sapiens genes, matched automatically to the figure's text: DIABLO, BAX, ENDOG, MEI1
